Data on one enzyme class from the literature (BRENDA) (part 2 of 4)
Reaction: 4-hydroxyphenylacetate + FADH2 + O2 = 3,4-Dihydroxyphenylacetate + FAD + H2O

Substrates and products (continued):
- 4-hydroxyphenylacetate + NADH + O2 -> 3,4-dihydroxyphenylacetate + NAD+ + H2O (O2 can be replaced by FADH); Escherichia coli [Xun 2000]
- 4-hydroxyphenylacetate + NADH + O2 -> 3,4-dihydroxyphenylacetate + NAD+ + H2O (enzyme is induced by 4-hydroxyphenylacetate, no constitutive synthesis); Pseudomonas putida, Pseudomonas putida NCIB 9865 [Barbour 1981]
- 4-hydroxyphenylacetate + NADH + O2 -> 3,4-dihydroxyphenylacetate + NAD+ + H2O (high substrate specificity, reduction of enzyme reductase component C1 by NADH occurs in two phases, while in the presence of HPA, the reduction of C1 by NADH occurs in a single phase requiring complex formation of C1 and 4-hydroxyphenylacetate prior to binding of NADH, C1 is specifically reduced by the pro-(S)-hydride, the reaction of reduced C1 with oxygen, the reoxidation reaction is also biphasic, consistent with reduced C1 being a mixture of fast and slow reacting species, rate constants for both phases are the same in the absence and presence of HPA, but in the presence of HPA, the equilibrium shifts toward the faster reacting species); Acinetobacter baumannii [Sucharitakul 2005]
- 4-hydroxyphenylacetate + NADH + O2 -> 3,4-dihydroxyphenylacetate + NAD+ + H2O (hydroxylation occurs from the ternary complex forming the C2-C(4a)-hydroxy-FMN-3,4-dihydroxyphenylacetate complex); Acinetobacter baumannii [Sucharitakul 2006]
- 4-hydroxyphenylacetate + NADH + O2 => 3,4-dihydroxyphenylacetate + NAD+ + H2O (enzyme is induced by 4-hydroxyphenylacetate, no constitutive synthesis); Escherichia coli, Escherichia coli B / ATCC 11303, Escherichia coli C, Acinetobacter sp., Acinetobacter sp. 3B-1, Pseudomonas putida [Cooper 1980, Barbour 1977a, Barbour 1977b]
- 4-hydroxyphenylacetic acid + O2 + NADH + H+ -> 3,4-dihydroxyphenylacetic acid + H2O + NAD+; Pseudomonas aeruginosa, Halomonas sp., Halomonas sp. HTB24 [Liebgott 2010]
- 4-hydroxyphenylethanol + O2 + NADH + H+ -> 3,4-dihydroxyphenylethanol + H2O + NAD+; Pseudomonas aeruginosa, Halomonas sp., Halomonas sp. HTB24 [Liebgott 2010]
- 4-iodophenol + NADH + H+ + O2 -> 4-iodocatechol + NAD+ + H2O (rate of halophenol consumption 1.7 microM/min/g cell dry weight); Escherichia coli [Coulombel 2011]
- caffeic acid + FADH2 + O2 -> 3,4,5-trihydroxycinnamic acid + FAD + H2O; Pseudomonas aeruginosa [Furuya 2014b]
- catechol + ? -> ? (30% of 4-hydroxyphenylacetate activity); Klebsiella pneumoniae [Gibello 1997]
- coniferaldehyde + FADH2 + O2 -> 5-hydroxyconiferaldehyde + FAD + H2O; Pseudomonas aeruginosa [Furuya 2014b]
- DL-4-hydroxymandelic acid + NADH + H+ + O2 -> ? + NAD+ + H2O; Escherichia coli [Deng 2020]
- ferulic acid + FADH2 + O2 -> 5-hydroxyferulic acid + FAD + H2O; Pseudomonas aeruginosa [Furuya 2014b]
- L-(3,4-dihydroxy)phenylalanine + ? -> ? (10% of 4-hydroxyphenylacetate); Klebsiella pneumoniae [Gibello 1997]
- L-tyrosine + ? -> L-(3,4-dihydroxy)phenylalanine + ? (8% of 4-hydroxyphenylacetate activity); Klebsiella pneumoniae [Gibello 1997]
- L-tyrosine + FADH2 + O2 -> L-(3,4-dihydroxy)phenylalanine + FAD + H2O; Escherichia coli, Escherichia coli ATCC 31884 [Huang 2013]
- methyl 4-hydroxybenzoate + NADH + H+ + O2 -> ? + NAD+ + H2O; Escherichia coli [Deng 2020]
- naringenin + FADH2 + O2 -> ? + FAD + H2O; Escherichia coli, Escherichia coli BL21-DE3 [Shen 2019]
- naringin + NADH + H+ + O2 -> eryodictyol + NADP+ + H2O; Escherichia coli, Escherichia coli BL21-DE3 [Wang 2021]
- octopamine + FMNH + O2 -> norepinephrine + FMN + H2O (no substrate of wild-type or mutant R263E, R263D, R263A, but substrate of mutant R263D/Y398D); Acinetobacter baumannii [Chenprakhon 2017]
- p-coumaric acid + FADH2 + O2 -> caffeic acid + FAD + H2O; Pseudomonas aeruginosa [Furuya 2014b]
- p-cresol + ? -> ? (51% of 4-hydroxyphenylacetate activity); Escherichia coli [Prieto 1993]
- phenol + ? -> catechol + ?; Escherichia coli [Prieto 1994]
- phenol + ? -> catechol + ? (for HpaB); Escherichia coli [Galan 2000]
- phenol + NADH + H+ + O2 -> ? + NAD+ + H2O; Escherichia coli [Deng 2020]
- phenylacetic acid + ? -> ?; Pseudomonas putida [Chaiyen 2001]
- phenylacetic acid + ? -> ? (100% of 4-hydroxyphenylacetate activity); Pseudomonas putida [Fernandez-Medarde 1997]
- phenylacetic acid + ? -> ? (97% of 4-hydroxyphenylacetate activity); Acinetobacter baumannii [Chaiyen 2001]
- resveratrol + FADH2 + O2 -> ? + FAD + H2O; Escherichia coli, Escherichia coli BL21-DE3 [Shen 2019]
- riboflavin + NADH + H+ <=> reduced riboflavin + NAD+; Escherichia coli [Galan 2000]
- tyramine + FMNH + O2 -> dopamine + FMN + H2O (no substrate of wild-type or mutant R263E, but substrate of mutants R263D and R263A); Acinetobacter baumannii [Chenprakhon 2017]
- umbelliferone + FADH2 + O2 -> ? + FAD + H2O; Escherichia coli, Escherichia coli BL21-DE3 [Shen 2019]

Cofactors:
- hydroxyphenylacetate forms a dead end complex with the (C2-C4a)-hydroxy-FMN intermediate inhibiting the bound flavin from returning to the oxidized form, FADH2 is equally active, the enzyme oxygenase component C2 has the unusual ability to use both common flavin cofactors in catalysis, kinetics, overview; Acinetobacter baumannii [Sucharitakul 2006]
- no electron donor: NADH; Sulfobacillus acidophilus [Guo 2019]
- similar enzyme which oxidizes both NADH and NADPH; Arthrobacter sp. [Blakley 1977]
- FAD; Escherichia coli, Pseudomonas aeruginosa [Chaiyen 2001, Furuya 2014b]
- FAD (FAD is not tightly bound to HpaC, the flavin reductase component of the enzyme, and is bound in the groove in the extended and folded conformation, binding site structure, overview); Thermus thermophilus [Kim 2008]
- FAD (FMN and FAD can substitute for each other, required); Acinetobacter baumannii [Thotsaporn 2004]
- FAD (a flavoprotein, provides reduced flavin FAD- for the enzyme oxygenase component C2 to hydroxylate 4-hydroxyphenylacetate, the complex of C2-FADH2 reacts with oxygen to form C(4a)-hydroperoxy-FAD, the C2-FADH2-4-hydroxyphenylacetate complex reacts more slowly); Acinetobacter baumannii [Sucharitakul 2006]
- FAD (alternative to FMN for C1); Acinetobacter baumannii [Chaiyen 2001]
- FAD (as redox chromophore); Escherichia coli [Prieto 1994]
- FAD (binding structure, binding causes conformational changes, overview); Thermus thermophilus [Kim 2007]
- FAD (flavoprotein monooxygenase, absolute requirement); Pseudomonas putida [Raju 1988, Arunachalam 1994a]
- FAD (no stimulation); Escherichia coli [Prieto 1993]
- FAD (reduction of FAD is rate limiting); Escherichia coli [Xun 2000]
- FAD (required for maximum activity, external flavoprotein monooxygenase); Pseudomonas putida [Fernandez-Medarde 1997]
- FAD (stimulates); Klebsiella pneumoniae, Escherichia coli [Gibello 1997, Galan 2000]
- FAD (tightly associated with small component, native cofactor); Pseudomonas putida [Chaiyen 2001]
- FADH2; Escherichia coli, Acinetobacter baumannii, Pseudomonas aeruginosa [Chaiyen 2001, Oonanant 2012, Furuya 2014a, Huang 2013]
- FADH2 (bound to the enzyme in vivo, which has a high affinity for FADH2, cosubstrate needs to be protected by the enzyme against oxidation to FAD by O2); Escherichia coli [Louie 2003]
- FADH2 (used as substrate and cofactor, enzyme binds FADH in absence of 4-hydroxyphenlyacetate and protects it from rapid autoxidation by O2); Escherichia coli [Xun 2000]
- flavin (dependent on); Thermus thermophilus [Thotsaporn 2011]
- FMN; Escherichia coli, Acinetobacter baumannii [Chaiyen 2001, Chosrowjan 2009, Phongsak 2012]
- FMN (FMN and FAD can substitute for each other, required); Acinetobacter baumannii [Thotsaporn 2004]
- FMN (a flavoprotein, provides reduced flavin FMNH- for the enzyme oxygenase component C2 to hydroxylate 4-hydroxyphenylacetate, the complex of C2-FMNH2 reacts with oxygen to form C(4a)-hydroperoxy-FMN, the C2-FMNH2-4-hydroxyphenylacetate complex reacts more slowly); Acinetobacter baumannii [Sucharitakul 2006]
- FMN (a flavoprotein, provides reduced flavin for the oxygenase component of the enzyme to hydroxylate 4-hydroxyphenylacetate, the apoenzyme of the FMN reductase component C1 binds to oxidized FMN tightly in presence of the substrate); Acinetobacter baumannii [Sucharitakul 2005]
- FMN (can substitute for FAD in the enzyme assay); Thermus thermophilus [Kim 2008]
- FMN (dependent on); Acinetobacter baumannii [Ruangchan 2011]
- FMN (involved in reaction step 1 catalyzed by the NADH-dependent FMN reductase enzyme component C1); Acinetobacter baumannii [Alfieri 2007]
- FMN (native cofactor for C1 component); Acinetobacter baumannii [Chaiyen 2001]
- FMN (used as substrate by HpaC protein); Escherichia coli [Galan 2000]
- FMN (utilized by C1); Acinetobacter baumannii [Sucharitakul 2007]
- FMNH2; Acinetobacter baumannii [Chaiyen 2001]
- FMNH2 (involved in reaction step 2 catalyzed by the monooxygenase enzyme component C2); Acinetobacter baumannii [Alfieri 2007]
- FMNH2 (utiluzed by C2); Acinetobacter baumannii [Sucharitakul 2007]
- NAD(P)H; Thermus thermophilus [Kim 2007]
- NAD(P)H (product NAD+ is bound in the groove in the extended and folded conformation, binding site structure, overview); Thermus thermophilus [Kim 2008]
- NADH; Escherichia coli, Klebsiella pneumoniae, Pseudomonas putida, Acinetobacter baumannii, Geobacillus sp., Thermus thermophilus [Prieto 1994, Gibello 1997, Galan 2000, Chaiyen 2001, Arunachalam 1994b, Louie 2003, Sucharitakul 2005, Sucharitakul 2006, Sucharitakul 2007, Hawumba 2007, Alfieri 2007, Soulimane 2010, Ruangchan 2011]
- NADH (absolute requirement); Pseudomonas putida [Raju 1988]
- NADH (can not be replaced by NADPH); Escherichia coli, Pseudomonas putida [Cooper 1980, Adachi 1964]
- NADH (dependent, not NADPH dependent); Escherichia coli [Prieto 1993]
- NADH (electron donor); Escherichia coli [Galan 2000]
- NADH (required); Acinetobacter baumannii [Thotsaporn 2004]
- NADH (unable to use NADPH); Pseudomonas putida [Fernandez-Medarde 1997]
- NADPH; Escherichia coli, Thermus thermophilus [Chaiyen 2001, Soulimane 2010]
- riboflavin; Escherichia coli [Chaiyen 2001]
- riboflavin (component C1); Acinetobacter baumannii [Chaiyen 2001]
- riboflavin (used as substrate by HpaC protein); Escherichia coli [Galan 2000]

Metals and ions:
- Br- (retards the oxidative half-reaction); Pseudomonas putida [Arunachalam 1994a]
- Cl- (retards the oxidative half-reaction); Pseudomonas putida [Arunachalam 1994a]
- F- (retards the oxidative half-reaction); Pseudomonas putida [Arunachalam 1994a]
- I- (retards the oxidative half-reaction); Pseudomonas putida [Arunachalam 1994a]
- N3- (retards the oxidative half-reaction); Pseudomonas putida [Arunachalam 1994a]

Activators (+):
- enzyme is induced by 4-hydroxyphenylacetate, requiring NAD(P)H-flavin oxidoreductase HpaC for delivering of sufficient amounts of FADH2; Escherichia coli [Louie 2003]
- not activated by beta-mercaptoethanol, glutathione and dithiothreiotol; Pseudomonas putida [Raju 1988]
- 4-hydroxyphenylacetate; Acinetobacter baumannii [Phongsak 2012]
- Carbohydrates (stimulate synthesis of enzyme insignificantly); Pseudomonas putida [Raju 1988]

Inhibitors (-):
- SH-groups in the active site of the enzyme suggested; Pseudomonas putida [Fernandez-Medarde 1997]
- not inhibited by Mn2+, Mg2+, Fe3+ and Fe2+; Pseudomonas putida [Raju 1988]
- 4-hydroxyphenylacetate (inhibition of the dehydration step by 4-hydroxyphenylacetate at pH 9.0); Acinetobacter baumannii [Ruangchan 2011]
- 4-hydroxyphenylacetate (substrate inhibition by concentrations greater than 0.1 mM); Pseudomonas putida [Arunachalam 1994b]
- Cibacron blue F3GA; Pseudomonas putida [Fernandez-Medarde 1997]
- Cibacron blue F3GA (dye); Pseudomonas putida [Raju 1988]
- Co2+; Pseudomonas putida [Fernandez-Medarde 1997]
- Cu2+; Pseudomonas putida [Raju 1988, Fernandez-Medarde 1997]
- EDTA (inhibits non-purified enzyme, ammonium sulfate precipitate); Arthrobacter sp. [Blakley 1977]
- FAD (inhibitory effect at more than 0.15 mM); Acinetobacter baumannii [Chaiyen 2001]
- FMN (inhibitory effect at more than 0.15 mM); Acinetobacter baumannii [Chaiyen 2001]
- Hg2+; Pseudomonas putida [Raju 1988, Fernandez-Medarde 1997]
- iodoacetate; Pseudomonas putida [Fernandez-Medarde 1997]
- N-ethylmaleimide; Pseudomonas putida [Fernandez-Medarde 1997]
- N-ethylmaleimide (48% inhibition at 1 mM); Pseudomonas putida [Raju 1988]
- o-phenanthroline (complete inhibition at 1 mM); Pseudomonas putida [Adachi 1964]
- p-chloromercuribenzoate (92% inhibition at 1 mM); Pseudomonas putida [Raju 1988]
- p-coumaric acid (substrate inhibition at concentrations higher than 40 mM); Pseudomonas aeruginosa [Furuya 2014b]
- Zn2+; Pseudomonas putida [Fernandez-Medarde 1997]

KM:
- kinetics and thermodynamics, determination of redox potentials of FMN reductase component C1-bound FMN in presence or absence of 4-hydroxyphenylacetate, overview; Acinetobacter baumannii [Sucharitakul 2005]
- kinetics, FADH2/FAD binding capacity, enzyme kinetics in a coupled assay with HpaC, a NAD(P)H-flavin oxidoreductase; Escherichia coli [Louie 2003]
- reaction kinetics of C2-FMNH with oxygen at various pH values investigated by stopped-flow and rapid quenched-flow techniques, detailed overview; Acinetobacter baumannii [Ruangchan 2011]
- steady-steady kinetics, kinetics of FMN reduction, transfer from C1 to C2 component, and FMNH- release, thermodynamic data, including redox potentials, and Kd values, detailed overview; Acinetobacter baumannii [Sucharitakul 2007]
- transient kinetic study, overview; Acinetobacter baumannii [Sucharitakul 2006]
- 0.0021 mM for FMN; Escherichia coli [Galan 2000]
- 0.0026 mM for riboflavin; Escherichia coli [Galan 2000]
- 0.0031 mM for FAD; Escherichia coli [Galan 2000]
- 0.0042 mM for FAD; Pseudomonas putida [Fernandez-Medarde 1997]
- 0.0094 mM for 3-hydroxyphenylacetate (pH 7.5, 23°C); Escherichia coli [Deng 2020]
- 0.012 mM for NADH (apparent, with FMN); Acinetobacter baumannii [Chaiyen 2001]
- 0.014 mM for 4-hydroxyphenylacetate (apparent, with FAD); Acinetobacter baumannii [Chaiyen 2001]
- 0.019 mM for 4-hydroxyphenylacetate (apparent, with FMN); Acinetobacter baumannii [Chaiyen 2001]
- 0.0247 mM for DL-4-hydroxymandelic acid (pH 7.5, 23°C); Escherichia coli [Deng 2020]
- 0.028 mM for NADH (apparent, with FAD); Acinetobacter baumannii [Chaiyen 2001]
- 0.0339 mM for 2-(4-hydroxyphenyl)ethanol (pH 7.5, 23°C); Escherichia coli [Deng 2020]
- 0.038 mM for 4-hydroxyphenylacetate; Pseudomonas putida [Fernandez-Medarde 1997]
- 0.04 mM for NADH; Escherichia coli [Galan 2000]
- 0.041 mM for NADH; Pseudomonas putida [Fernandez-Medarde 1997]
- 0.0461 mM for (3,4-dihydroxyphenyl)acetate (pH 7.5, 23°C); Escherichia coli [Deng 2020]
- 0.054 mM for 4-coumarate (pH 7.5, 23°C); Escherichia coli [Deng 2020]
- 0.059 mM for NADH; Pseudomonas putida [Raju 1988]
- 0.132 mM for 4-coumaric acid (mutant XS6, pH 7, 30°C); Escherichia coli [Shen 2019]
- 0.138 mM for 4-coumaric acid (wild-type, pH 7, 30°C); Escherichia coli [Shen 2019]
- 0.144 mM for resveratrol (mutant XS6, pH 7, 30°C); Escherichia coli [Shen 2019]
- 0.16 mM for phenylacetic acid; Pseudomonas putida [Fernandez-Medarde 1997]
- 0.174 mM for resveratrol (wild-type, pH 7, 30°C); Escherichia coli [Shen 2019]
- 0.177 mM for umbelliferone (mutant XS6, pH 7, 30°C); Escherichia coli [Shen 2019]
- 0.192 mM for naringenin (mutant XS6, pH 7, 30°C); Escherichia coli [Shen 2019]
- 0.2 mM for 4-hydroxyphenylacetate; Pseudomonas putida [Raju 1988]
- 0.205 mM for umbelliferone (mutant XS4, pH 7, 30°C); Escherichia coli [Shen 2019]
- 0.211 mM for 4-coumaric acid (mutant XS4, pH 7, 30°C); Escherichia coli [Shen 2019]
- 0.217 mM for umbelliferone (wild-type, pH 7, 30°C); Escherichia coli [Shen 2019]
- 0.235 mM for 4-coumaric acid (mutant XS5, pH 7, 30°C); Escherichia coli [Shen 2019]
- 0.236 mM for 4-coumaric acid (mutant XS3, pH 7, 30°C); Escherichia coli [Shen 2019]
- 0.236 mM for resveratrol (mutant XS3, pH 7, 30°C); Escherichia coli [Shen 2019]
- 0.253 mM for phenol (pH 7.5, 23°C); Escherichia coli [Deng 2020]
- 0.266 mM for umbelliferone (mutant XS3, pH 7, 30°C); Escherichia coli [Shen 2019]
- 0.32 mM for resveratrol (mutant XS5, pH 7, 30°C); Escherichia coli [Shen 2019]
- 0.346 mM for umbelliferone (mutant XS5, pH 7, 30°C); Escherichia coli [Shen 2019]
- 0.35 mM for naringenin (wild-type, pH 7, 30°C); Escherichia coli [Shen 2019]
- 0.388 mM for 4-coumaric acid (mutant XS2, pH 7, 30°C); Escherichia coli [Shen 2019]
- 0.405 mM for resveratrol (mutant XS2, pH 7, 30°C); Escherichia coli [Shen 2019]
- 0.417 mM for naringenin (mutant XS3, pH 7, 30°C); Escherichia coli [Shen 2019]
- 0.442 mM for resveratrol (mutant XS4, pH 7, 30°C); Escherichia coli [Shen 2019]
- 0.491 mM for umbelliferone (mutant XS2, pH 7, 30°C); Escherichia coli [Shen 2019]
- 0.515 mM for methyl 4-hydroxybenzoate (pH 7.5, 23°C); Escherichia coli [Deng 2020]
- 0.628 mM for naringenin (mutant XS4, pH 7, 30°C); Escherichia coli [Shen 2019]
- 0.661 mM for naringenin (mutant XS5, pH 7, 30°C); Escherichia coli [Shen 2019]
- 1.062 mM for naringenin (mutant XS2, pH 7, 30°C); Escherichia coli [Shen 2019]
- 15 mM for 4-hydroxyphenylacetate (native C1-C2 system or complete enzyme, respectively, pH 7.5, with FAD as cosubstrate); Acinetobacter baumannii [Thotsaporn 2004]
- 16 mM for 4-hydroxyphenylacetate (recombinant C1-C2 system or complete enzyme, respectively, pH 7.5, with FAD as cosubstrate); Acinetobacter baumannii [Thotsaporn 2004]
- 21 mM for NADH (native C1-C2 system or complete enzyme, respectively, pH 7.5, with FMN as cosubstrate); Acinetobacter baumannii [Thotsaporn 2004]
- 22 mM for NADH (native and recombinant C1-C2 system or complete enzyme, respectively, pH 7.5, with FAD as cosubstrate); Acinetobacter baumannii [Thotsaporn 2004]
- 25 mM for 4-hydroxyphenylacetate (native C1-C2 system or complete enzyme, respectively, pH 7.5, with FMN as cosubstrate); Acinetobacter baumannii [Thotsaporn 2004]
- 26 mM for 4-hydroxyphenylacetate (recombinant C1-C2 system or complete enzyme, respectively, pH 7.5, with FMN as cosubstrate); Acinetobacter baumannii [Thotsaporn 2004]
- 28 mM for NADH (recombinant C1-C2 system or complete enzyme, respectively, pH 7.5, with FMN as cosubstrate); Acinetobacter baumannii [Thotsaporn 2004]

kcat:
- 0.102 s-1 for naringenin (mutant XS4, pH 7, 30°C); Escherichia coli [Shen 2019]
- 0.108 s-1 for naringenin (mutant XS2, pH 7, 30°C); Escherichia coli [Shen 2019]
- 0.13 s-1 for naringenin (mutant XS5, pH 7, 30°C); Escherichia coli [Shen 2019]
- 0.15 s-1 for naringenin (mutant XS3, pH 7, 30°C); Escherichia coli [Shen 2019]
- 0.15 s-1 for naringenin (mutant XS6, pH 7, 30°C); Escherichia coli [Shen 2019]
- 0.15 s-1 for naringenin (wild-type, pH 7, 30°C); Escherichia coli [Shen 2019]
- 0.183 s-1 for 4-coumaric acid (mutant XS2, pH 7, 30°C); Escherichia coli [Shen 2019]
- 0.2 s-1 for methyl 4-hydroxybenzoate (pH 7.5, 23°C); Escherichia coli [Deng 2020]
- 0.217 s-1 for umbelliferone (mutant XS5, pH 7, 30°C); Escherichia coli [Shen 2019]
- 0.247 s-1 for umbelliferone (mutant XS3, pH 7, 30°C); Escherichia coli [Shen 2019]
- 0.282 s-1 for umbelliferone (mutant XS2, pH 7, 30°C); Escherichia coli [Shen 2019]
- 0.3 s-1 for phenol (pH 7.5, 23°C); Escherichia coli [Deng 2020]
- 0.333 s-1 for resveratrol (mutant XS5, pH 7, 30°C); Escherichia coli [Shen 2019]
- 0.348 s-1 for umbelliferone (mutant XS6, pH 7, 30°C); Escherichia coli [Shen 2019]
- 0.365 s-1 for 4-coumaric acid (mutant XS6, pH 7, 30°C); Escherichia coli [Shen 2019]
- 0.372 s-1 for umbelliferone (mutant XS4, pH 7, 30°C); Escherichia coli [Shen 2019]
- 0.375 s-1 for 4-coumaric acid (mutant XS5, pH 7, 30°C); Escherichia coli [Shen 2019]
- 0.387 s-1 for 4-coumaric acid (wild-type, pH 7, 30°C); Escherichia coli [Shen 2019]
- 0.405 s-1 for resveratrol (mutant XS2, pH 7, 30°C); Escherichia coli [Shen 2019]
- 0.417 s-1 for resveratrol (mutant XS6, pH 7, 30°C); Escherichia coli [Shen 2019]
- 0.418 s-1 for umbelliferone (wild-type, pH 7, 30°C); Escherichia coli [Shen 2019]
- 0.437 s-1 for resveratrol (wild-type, pH 7, 30°C); Escherichia coli [Shen 2019]
- 0.497 s-1 for 4-coumaric acid (mutant XS3, pH 7, 30°C); Escherichia coli [Shen 2019]
- 0.512 s-1 for 4-coumaric acid (mutant XS4, pH 7, 30°C); Escherichia coli [Shen 2019]
- 0.565 s-1 for resveratrol (mutant XS3, pH 7, 30°C); Escherichia coli [Shen 2019]
- 0.6 s-1 for 4-coumarate (pH 7.5, 23°C); Escherichia coli [Deng 2020]
- 0.833 s-1 for 4-hydroxyphenylacetate; Pseudomonas putida [Arunachalam 1994b]
- 0.847 s-1 for resveratrol (mutant XS4, pH 7, 30°C); Escherichia coli [Shen 2019]
- 1.5 s-1 for 2-(4-hydroxyphenyl)ethanol (pH 7.5, 23°C); Escherichia coli [Deng 2020]
- 2.1 s-1 for (3,4-dihydroxyphenyl)acetate (pH 7.5, 23°C); Escherichia coli [Deng 2020]
- 2.7 s-1 for DL-4-hydroxymandelic acid (pH 7.5, 23°C); Escherichia coli [Deng 2020]
- 343 s-1 for 4-hydroxyphenylacetate (native C1-C2 system or complete enzyme, respectively, pH 7.5); Acinetobacter baumannii [Thotsaporn 2004]
- 389 s-1 for 4-hydroxyphenylacetate (recombinant C1-C2 system or complete enzyme, respectively, pH 7.5); Acinetobacter baumannii [Thotsaporn 2004]
- 4.4 s-1 for 3-hydroxyphenylacetate (pH 7.5, 23°C); Escherichia coli [Deng 2020]

kcat/KM:
- 0.1 mM-1 s-1 for naringenin (mutant XS2, pH 7, 30°C); Escherichia coli [Shen 2019]
- 0.2 mM-1 s-1 for naringenin (mutant XS4, pH 7, 30°C); Escherichia coli [Shen 2019]
- 0.2 mM-1 s-1 for naringenin (mutant XS5, pH 7, 30°C); Escherichia coli [Shen 2019]
- 0.39 mM-1 s-1 for methyl 4-hydroxybenzoate (pH 7.5, 23°C); Escherichia coli [Deng 2020]
- 0.4 mM-1 s-1 for naringenin (mutant XS3, pH 7, 30°C); Escherichia coli [Shen 2019]
- 0.4 mM-1 s-1 for naringenin (wild-type, pH 7, 30°C); Escherichia coli [Shen 2019]
- 0.47 mM-1 s-1 for 4-coumaric acid (mutant XS2, pH 7, 30°C); Escherichia coli [Shen 2019]
- 0.6 mM-1 s-1 for umbelliferone (mutant XS2, pH 7, 30°C); Escherichia coli [Shen 2019]
- 0.6 mM-1 s-1 for umbelliferone (mutant XS5, pH 7, 30°C); Escherichia coli [Shen 2019]
- 0.8 mM-1 s-1 for naringenin (mutant XS6, pH 7, 30°C); Escherichia coli [Shen 2019]
- 0.9 mM-1 s-1 for umbelliferone (mutant XS3, pH 7, 30°C); Escherichia coli [Shen 2019]
- 1 mM-1 s-1 for resveratrol (mutant XS2, pH 7, 30°C); Escherichia coli [Shen 2019]
- 1 mM-1 s-1 for resveratrol (mutant XS5, pH 7, 30°C); Escherichia coli [Shen 2019]
- 1.1 mM-1 s-1 for phenol (pH 7.5, 23°C); Escherichia coli [Deng 2020]
- 1.56 mM-1 s-1 for 4-coumaric acid (mutant XS5, pH 7, 30°C); Escherichia coli [Shen 2019]
- 1.8 mM-1 s-1 for umbelliferone (mutant XS4, pH 7, 30°C); Escherichia coli [Shen 2019]
- 1.9 mM-1 s-1 for resveratrol (mutant XS4, pH 7, 30°C); Escherichia coli [Shen 2019]
- 1.9 mM-1 s-1 for umbelliferone (wild-type, pH 7, 30°C); Escherichia coli [Shen 2019]
- 11 mM-1 s-1 for 4-coumarate (pH 7.5, 23°C); Escherichia coli [Deng 2020]
- 110 mM-1 s-1 for DL-4-hydroxymandelic acid (pH 7.5, 23°C); Escherichia coli [Deng 2020]
- 2 mM-1 s-1 for umbelliferone (mutant XS6, pH 7, 30°C); Escherichia coli [Shen 2019]
- 2.1 mM-1 s-1 for 4-coumaric acid (mutant XS3, pH 7, 30°C); Escherichia coli [Shen 2019]
- 2.4 mM-1 s-1 for 4-coumaric acid (mutant XS4, pH 7, 30°C); Escherichia coli [Shen 2019]
- 2.4 mM-1 s-1 for resveratrol (mutant XS3, pH 7, 30°C); Escherichia coli [Shen 2019]
- 2.5 mM-1 s-1 for resveratrol (wild-type, pH 7, 30°C); Escherichia coli [Shen 2019]
- 2.8 mM-1 s-1 for 4-coumaric acid (mutant XS6, pH 7, 30°C); Escherichia coli [Shen 2019]
- 2.8 mM-1 s-1 for 4-coumaric acid (wild-type, pH 7, 30°C); Escherichia coli [Shen 2019]
- 2.9 mM-1 s-1 for resveratrol (mutant XS6, pH 7, 30°C); Escherichia coli [Shen 2019]
- 44 mM-1 s-1 for 2-(4-hydroxyphenyl)ethanol (pH 7.5, 23°C); Escherichia coli [Deng 2020]
- 46 mM-1 s-1 for (3,4-dihydroxyphenyl)acetate (pH 7.5, 23°C); Escherichia coli [Deng 2020]
- 470 mM-1 s-1 for 3-hydroxyphenylacetate (pH 7.5, 23°C); Escherichia coli [Deng 2020]

Enzyme: EC 1.14.14.9: 4-hydroxyphenylacetate 3-monooxygenase.

References:
[Blakley 1977] Blakley, E.R. The catabolism of L-tyrosine by an Arthrobacter sp. (1977), Can. J. Microbiol., 23, 1128-1139.
[Cooper 1980] Cooper, R.A.; Skinner, M.A. Catabolism of 3- and 4-hydroxyphenylacetate by the 3,4-dihydroxyphenylacetate pathway in Escherichia coli (1980), J. Bacteriol., 143, 302-306.
[Barbour 1981] Barbour, M.G.; Bayly, R.C. Control of meta-cleavage degradation of 4-hydroxyphenylacetate in Pseudomonas putida (1981), J. Bacteriol., 147, 844-850.
[Adachi 1964] Adachi, K.; Takeda, Y.; Senoh, S.; Kita, H. Metabolism of p-hydroxyphenylacetic acid in Pseudomonas ovalis (1964), Biochim. Biophys. Acta, 93, 483-493.
[Raju 1988] Raju, S.G.; Kamath, A.V.; Vaidyanathan, C.S. Purification and properties of 4-hydroxyphenylacetic acid 3-hydroxylase from Pseudomonas putida (1988), Biochem. Biophys. Res. Commun., 154, 537-543.
[Barbour 1977a] Barbour, M.G.; Bayly, R.C. Regulation of the 4-hydroxyphenylacetic acid meta-cleavage pathway in an Acinetobacter sp (1977), Biochem. Biophys. Res. Commun., 79, 663-670.
[Barbour 1977b] Barbour, M.G.; Bayly, R.C. Regulation of the meta-cleavage of 4-hydroxyphenylacetic acid by Pseudomonas putida (1977), Biochem. Biophys. Res. Commun., 76, 565-571.
[Prieto 1994] Prieto, M.A.; Garcia, J.L. Molecular characterization of 4-hydroxyphenylacetate 3-hydroxylase of Escherichia coli. A two-protein component enzyme (1994), J. Biol. Chem., 269, 22823-22829.
[Prieto 1993] Prieto, M.A.; Perez-Aranda, A.; Garcia, J.L. Characterization of an Escherichia coli aromatic hydroxylase with a broad substrate range (1993), J. Bacteriol., 175, 2162-2167.
[Fernandez-Medarde 1997] Fernandez-Medarde, A.; Luengo, J.M. Purification and characterization of the 4-hydroxyphenylacetic acid-3-hydroxylase from Pseudomonas putida U (1997), FEMS Microbiol. Lett., 157, 47-53.
[Xun 2000] Xun, L.; Sandvik, E.R. Characterization of 4-hydroxyphenylacetate 3-hydroxylase (HpaB) of Escherichia coli as a reduced flavin adenine dinucleotide-utilizing monooxygenase (2000), Appl. Environ. Microbiol., 66, 481-486.
[Arunachalam 1994a] Arunachalam, U.; Massey, V.; Miller, S.M. Mechanism of p-hydroxyphenylacetate-3-hydroxylase. A two-protein enzyme (1994), J. Biol. Chem., 269, 150-155.
[Gibello 1997] Gibello, A.; Suarez, M.; Allende, J.L.; Martin, M. Molecular cloning and analysis of the genes encoding the 4-hydroxyphenylacetate hydroxylase from Klebsiella pneumoniae (1997), Arch. Microbiol., 167, 160-166.
[Galan 2000] Galan, B.; Diaz, E.; Prieto, M.A.; Garcia, J.L. Functional analysis of the small component of the 4-hydroxyphenylacetate 3-monooxygenase of Escherichia coli W: a prototype of a new flavin:NAD(P)H reductase subfamily (2000), J. Bacteriol., 182, 627-636.
[Chaiyen 2001] Chaiyen, P.; Suadee, C.; Wilairat, P. A novel two-protein component flavoprotein hydroxylase. p-Hydroxyphenylacetate hydroxylase from Acinetobacter baumannii (2001), Eur. J. Biochem., 268, 5550-5561.
[Arunachalam 1994b] Arunachalam, U.; Massey, V. Studies on the oxidative half-reaction of p-hydroxyphenylacetate 3-hydroxylase (1994), J. Biol. Chem., 269, 11795-11801.
[Louie 2003] Louie, T.M.; Xie, X.S.; Xun, L. Coordinated production and utilization of FADH2 by NAD(P)H-flavin oxidoreductase and 4-hydroxyphenylacetate 3-monooxygenase (2003), Biochemistry, 42, 7509-7517.
[Thotsaporn 2004] Thotsaporn, K.; Sucharitakul, J.; Wongratana, J.; Suadee, C.; Chaiyen, P. Cloning and expression of p-hydroxyphenylacetate 3-hydroxylase from Acinetobacter baumannii: evidence of the divergence of enzymes in the class of two-protein component aromatic hydroxylases (2004), Biochim. Biophys. Acta, 1680, 60-66.
[Sucharitakul 2005] Sucharitakul, J.; Chaiyen, P.; Entsch, B.; Ballou, D.P. The reductase of p-hydroxyphenylacetate 3-hydroxylase from Acinetobacter baumannii requires p-hydroxyphenylacetate for effective catalysis (2005), Biochemistry, 44, 10434-10442.
[Sucharitakul 2006] Sucharitakul, J.; Chaiyen, P.; Entsch, B.; Ballou, D.P. Kinetic mechanisms of the oxygenase from a two-component enzyme, p-hydroxyphenylacetate 3-hydroxylase from Acinetobacter baumannii (2006), J. Biol. Chem., 281, 17044-17053.
[Sucharitakul 2007] Sucharitakul, J.; Phongsak, T.; Entsch, B.; Svasti, J.; Chaiyen, P.; Ballou, D.P. Kinetics of a two-component p-hydroxyphenylacetate hydroxylase explain how reduced flavin is transferred from the reductase to the oxygenase (2007), Biochemistry, 46, 8611-8623.
[Hawumba 2007] Hawumba, J.F.; Broezel, V.S.; Theron, J. Cloning and characterization of a 4-hydroxyphenylacetate 3-hydroxylase from the thermophile Geobacillus sp. PA-9 (2007), Curr. Microbiol., 55, 480-484.
[Kim 2007] Kim, S.H.; Hisano, T.; Takeda, K.; Iwasaki, W.; Ebihara, A.; Miki, K. Crystal structure of the oxygenase component (HpaB) of the 4-hydroxyphenylacetate 3-monooxygenase from Thermus thermophilus HB8 (2007), J. Biol. Chem., 282, 33107-33117.
[Alfieri 2007] Alfieri, A.; Fersini, F.; Ruangchan, N.; Prongjit, M.; Chaiyen, P.; Mattevi, A. Structure of the monooxygenase component of a two-component flavoprotein monooxygenase (2007), Proc. Natl. Acad. Sci. USA, 104, 1177-1182.
[Kim 2008] Kim, S.H.; Hisano, T.; Iwasaki, W.; Ebihara, A.; Miki, K. Crystal structure of the flavin reductase component (HpaC) of 4-hydroxyphenylacetate 3-monooxygenase from Thermus thermophilus HB8: Structural basis for the flavin affinity (2008), Proteins, 70, 718-730.
[Chosrowjan 2009] Chosrowjan, H.; Taniguchi, S.; Mataga, N.; Phongsak, T.; Sucharitakul, J.; Chaiyen, P.; Tanaka, F. Ultrafast solvation dynamics of flavin mononucleotide in the reductase component of p-hydroxyphenylacetate hydroxylase (2009), J. Phys. Chem. B, 113, 8439-8442.
[Liebgott 2010] Liebgott, P.P.; Amouric, A.; Comte, A.; Tholozan, J.L.; Lorquin, J. Hydroxytyrosol from tyrosol using hydroxyphenylacetic acid-induced bacterial cultures and evidence of the role of 4-HPA 3-hydroxylase (2010), Res. Microbiol., 160, 757-766.
[Soulimane 2010] Soulimane, T.; OKane, S.R.; Kolaj, O. Isolation and purification of Thermus thermophilus HpaB by a crystallization approach (2010), Acta Crystallogr. Sect. F, 66, 352-356.
[Ruangchan 2011] Ruangchan, N.; Tongsook, C.; Sucharitakul, J.; Chaiyen, P. pH-Dependent studies reveal an efficient hydroxylation mechanism of the oxygenase component of p-hydroxyphenylacetate 3-hydroxylase (2011), J. Biol. Chem., 286, 223-233.
[Coulombel 2011] Coulombel, L.; Nolan, L.C.; Nikodinovic, J.; Doyle, E.M.; OConnor, K.E. Biotransformation of 4-halophenols to 4-halocatechols using Escherichia coli expressing 4-hydroxyphenylacetate 3-hydroxylase (2011), Appl. Microbiol. Biotechnol., 89, 1867-1875.
[Oonanant 2012] Oonanant, W.; Sucharitakul, J.; Chaiyen, P.; Yuvaniyama, J. Crystallization and preliminary X-ray analysis of the reductase component of p-hydroxyphenylacetate 3-hydroxylase from Acinetobacter baumannii (2012), Acta Crystallogr. Sect. F, 68, 720-723.
[Furuya 2014a] Furuya, T.; Kino, K. Catalytic activity of the two-component flavin-dependent monooxygenase from Pseudomonas aeruginosa toward cinnamic acid derivatives (2014), Appl. Microbiol. Biotechnol., 98, 1145-1154.
[Huang 2013] Huang, Q.; Lin, Y.; Yan, Y. Caffeic acid production enhancement by engineering a phenylalanine over-producing Escherichia coli strain (2013), Biotechnol. Bioeng., 110, 3188-3196.
[Thotsaporn 2011] Thotsaporn, K.; Chenprakhon, P.; Sucharitakul, J.; Mattevi, A.; Chaiyen, P. Stabilization of C4a-hydroperoxyflavin in a two-component flavin-dependent monooxygenase is achieved through interactions at flavin N5 and C4a atoms (2011), J. Biol. Chem., 286, 28170-28180.
[Phongsak 2012] Phongsak, T.; Sucharitakul, J.; Thotsaporn, K.; Oonanant, W.; Yuvaniyama, J.; Svasti, J.; Ballou, D.P.; Chaiyen, P. The C-terminal domain of 4-hydroxyphenylacetate 3-hydroxylase from Acinetobacter baumannii is an autoinhibitory domain (2012), J. Biol. Chem., 287, 26213-26222.
[Furuya 2014b] Furuya, T.; Kino, K. Catalytic activity of the two-component flavin-dependent monooxygenase from Pseudomonas aeruginosa toward cinnamic acid derivatives (2014), Appl. Microbiol. Biotechnol., 98, 1145-1154 .
[Chenprakhon 2017] Chenprakhon, P.; Dhammaraj, T.; Chantiwas, R.; Chaiyen, P. Hydroxylation of 4-hydroxyphenylethylamine derivatives by R263 variants of the oxygenase component of p-hydroxyphenylacetate-3-hydroxylase (2017), Arch. Biochem. Biophys., 620, 1-11 .
[Guo 2019] Guo, W.; Zhou, W.; Zhou, H.; Chen, X. Characterization of enzymatic properties of two novel enzymes, 3,4-dihydroxyphenylacetate dioxygenase and 4-hydroxyphenylacetate 3-hydroxylase, from Sulfobacillus acidophilus TPY (2019), BMC Microbiol., 19, 40 .
[Deng 2020] Deng, Y.; Faivre, B.; Back, O.; Lombard, M.; Pecqueur, L.; Fontecave, M. Structural and functional characterization of 4-hydroxyphenylacetate 3-hydroxylase from Escherichia coli (2020), ChemBioChem, 21, 163-170 .
[Wang 2021] Wang, L.; Ma, X.; Ruan, H.; Chen, Y.; Gao, L.; Lei, T.; Li, Y.; Gui, L.; Guo, L.; Xia, T.; Wang, Y. Optimization of the biosynthesis of B-ring ortho-hydroxylated flavonoids using the 4-hydroxyphenylacetate 3-hydroxylase complex (HpaBC) of Escherichia coli (2021), Molecules, 26, 2919 .
[Shen 2019] Shen, X.; Zhou, D.; Lin, Y.; Wang, J.; Gao, S.; Kandavelu, P.; Zhang, H.; Zhang, R.; Wang, B.C.; Rose, J.; Yuan, Q.; Yan, Y. Structural insights into catalytic versatility of the flavin-dependent hydroxylase (HpaB) from Escherichia coli (2019), Sci. Rep., 9, 7087 .